Galactose metabolism in Corynebacterium glutamicum (strain ATCC 13032 / DSM 20300 / JCM 1318 / BCRC 11384 / CCUG 27702 / LMG 3730 / NBRC 12168 / NCIMB 10025 / NRRL B-2784 / 534)

Class: Carbohydrate metabolism

Member: UDP-glucose 4-epimerase, gene galE (Cgl1921), UniProt Q45291, EC 5.1.3.2
  UDP-alpha-D-glucose = UDP-alpha-D-galactose [RHEA:22168]
  Cofactors: NAD(+)
  Function: Involved in the metabolism of galactose. Catalyzes the conversion of UDP-galactose (UDP-Gal) to UDP-glucose (UDP-Glc) through a mechanism involving the transient reduction of NAD (Probable).
